Organism: Bacillus subtilis subsp. subtilis str. 168
Source: Abasy Atlas
Method: natural decomposition of the regulatory network into locally independent modules

Genes:
- glvA
- glvR
- malP: PTS maltose transporter subunit IIBC

Regulatory module: Module M6: carbohydrate metabolic process
Enriched processes: carbohydrate metabolic process (GO:0005975, q = 1.1e-02)
